Arginine and proline metabolism in Saccharomyces cerevisiae S288C
Subsystem of Smallbone2013 - Yeast metabolic model with modular rate law (BioModels BIOMD0000000472), a genome-scale metabolic model of Saccharomyces cerevisiae S288C. It holds 5 reactions.
The model assigns no subsystems; reactions are grouped by the KEGG pathway of their KEGG reaction, so a group may be only a fragment of its pathway.

- ATP + N-acetyl-L-glutamate <=> ADP + N-acetyl-L-gamma-glutamyl phosphate in the cell. acetylglutamate kinase, no gene assigned. KEGG R02649.
- N-acetyl-L-gamma-glutamyl phosphate + NADPH <=> 2-acetamido-5-oxopentanoate + NADP(+) + phosphate in the cell. N-acetyl-g-glutamyl-phosphate reductase, no gene assigned. KEGG R03443.
- 2-acetamido-5-oxopentanoate + L-glutamate <=> 2-oxoglutarate + N(2)-acetyl-L-ornithine in the cell. acteylornithine transaminase, no gene assigned. KEGG R02283.
- ATP + L-aspartate + L-citrulline <=> (N(omega)-L-arginino)succinic acid + AMP + diphosphate in the cell. argininosuccinate synthase, no gene assigned. KEGG R01954.
- (N(omega)-L-arginino)succinic acid <=> fumarate + L-arginine in the cell. argininosuccinate lyase, no gene assigned. KEGG R01086.